The Mitochondrial Inner Membrane K+/H+ and Ca2+/H+ Exchanger (LetM1) Family (TC 2.A.97)

Transporter Classification Database family. Class 2: Electrochemical Potential-driven Transporters; subclass 2.A: Porters (uniporters, symporters, antiporters). 8 transport systems.

2.A.97.1.1  The leucine zipper-EF band transmembrane protein 1, LetM1. Reduces mitochondrial Ca2+ uptake in response to cytoplasmic Ca2+entry in pancreatic beta cells (Alam et al. 2012). LetM1 is a cation/Ca2+ transporter, with apparent affinities of cations in the order Ca2+ = Mn2+ > Gd3+ = La3+ > Sr2+ >> Ba2+, Mg2+, K+, Na+ (Shao et al. 2016). The LetM1 turnover rate is only 2 Ca2+/sec with a Km of ~ 25 microM. LetM1 mediates electroneutral 1 Ca2+/2 H+ antiport (Tsai et al. 2013). However, NCLX (2.A.19.4.4), rather than LetM1, may mediate miltochondrial Ca2+ extrusion (De Marchi et al. 2014). Letm1 is associated with seizure attacks in Wolf-Hirschhorn syndrome, and its inhibition and mitochondrial dysfunctions contribute to the development of epileptic seizures. An appropriate LetM1 level may be critical for maintaining normal neuronal functions (Zhang et al. 2014). Glu221 in the mouse orthologue is essential. The protein is a hexamer with a central cavity and exhibits two different conformational states (Shao et al. 2016). Abnormal levels occur in plasma neuron-derived extracellular vesicles in early schizophrenia and other neurodevelopmental diseases (Goetzl et al. 2022). LetM1 has an osmoregulatory function controlling mitochondrial volume and ion homeostasis (Kaiyrzhanov et al. 2022). Bi-allelic LETM1 variants are associated with defective mitochondrial K+ efflux, swollen mitochondrial matrix structures, and loss of important mitochondrial oxidative phosphorylation protein components, thus highlighting the implication of perturbed mitochondrial osmoregulation caused by LETM1 variants in neurological and mitochondrial pathologies (Kaiyrzhanov et al. 2022).
Example: LetM1 of Homo sapiens (O95202) [Animals]
Substrates: barium(2+), strontium(2+), calcium(2+), magnesium(2+), manganese(2+), sodium(1+), potassium(1+), hydron
Protein: LETM1 (O95202) - Mitochondrial proton/calcium exchanger protein - Homo sapiens (Human) - 1 TMS - Mitochondrion inner membrane / Single-pass membrane protein
OMIM: 604407
PMIDs: 10486213, 14702039, 17974005, 15489334, 14706454, 15138253, 18628306, 19690332, 19608861
Pfam: PF07766

2.A.97.1.2  Mitochondrial distribution and morphology protein Mdm38p (Yol027c)
Example: Mdm38p of Saccharomyces cerevisiae (Q08179) [Yeast]
Protein: MDM38 (Q08179) - Mitochondrial distribution and morphology protein 38 - Saccharomyces cerevisiae (strain ATCC 204508 / S288c) (Baker's yeast) - 2 TMS - Mitochondrion inner membrane
Structures: 3SKQ
PMIDs: 9169874, 11907266, 14562095, 14562106, 14576278, 15138253
Pfam: PF07766

2.A.97.1.3  The mitochondrial LetM1 Ca2+/H+ antiporter (Jiang et al., 2009).
Example: LetM1 of Drosophila melanogaster (P91927) [Metazoa]
Substrates: calcium(2+)
Protein: Letm1 (P91927) - Mitochondrial proton/calcium exchanger protein - Drosophila melanogaster (Fruit fly) - 2 TMS - Mitochondrion membrane / Single-pass membrane protein
PMIDs: 10731132, 12537572, 12537569, 10071211
Pfam: PF07766

2.A.97.1.4  The yeast Mdm38 (LETM1; YLH47) is a homologue of the human LETM1, the candidate gene for seizures in Wolf-Hirchhorn syndrome. They may be K+/H+ antiporters (Zotova et al., 2010).
Example: LETM1 of Saccharomyces cerevisiae (Q06493) [Yeast]
Substrates: potassium(1+), hydron
Protein: YLH47 (Q06493) - LETM1 domain-containing protein YLH47, mitochondrial - Saccharomyces cerevisiae (strain ATCC 204508 / S288c) (Baker's yeast) - 2 TMS - Mitochondrion inner membrane / Single-pass membrane protein
PMIDs: 8252639, 9169875, 14562095, 14562106, 15138253, 16476776
Pfam: PF07766

2.A.97.1.5  Letm1 RBD domain-containing protein of 479 aas and 1 or 2 TMSs. Trypanosoma cruzi Letm1 is involved in mitochondrial Ca2+ transport, and is essential for replication, differentiation, and host cell invasion (Dos Santos et al. 2021).
Example: LetM1 of Trypanosoma cruzi
Protein: Q4DUR6 - Letm1 RBD domain-containing protein - Trypanosoma cruzi (strain CL Brener) - 3 TMS - Membrane / Single-pass membrane protein

2.A.97.1.6  Mitochondrial LETM2 or SLC55A2 of 491 aas and probably 2 TMSs at approximately residues 130 and 180 (Gyimesi and Hediger 2022). Pancreatic ductal adenocarcinoma (PDAC), primarily originates from the exocrine cells of the pancreas. SLC transporters, [more than 450 proteins divided into 65 families] is integral to various cellular processes and represents a promising target in precision oncology (Cho et al. 2025). SLC55A2 is one of these as it is present in increased amounts in PDAC (Cho et al. 2025).
Example: LETM2 of Homo sapiens
Substrates: hydron, pyruvate
Protein: LETM2 (Q2VYF4) - LETM1 domain-containing protein LETM2, mitochondrial - Homo sapiens (Human) - 1 TMS - Mitochondrion inner membrane / Single-pass membrane protein

2.A.97.1.7  LetM1 domain-containing protein, LetD1, LTMD1, SLC55A3, of 360 aas and 2 central TMSs (at residues 90 and 140) as well as two possible TMSs at the N- and C-termini of the protein. It is involved in tumorigenesis and may function as a negative regulator of the p53/TP53 pathway (Ko et al. 2003). It may play an essential role for mitochondrial structure and function, and thermogenesis of brown adipocytes. It may also regulate phagocytosis and inflammatory responses to lipopolysaccharide in macrophages (Lim et al. 2020).
Example: LetD1 of Homo sapiens
Protein: LETMD1 (Q6P1Q0) - LETM1 domain-containing protein 1 - Homo sapiens (Human) - 2 TMS - Mitochondrion outer membrane / Single-pass membrane protein

2.A.97.1.8  LetM1-like protein of 802 aas and 2 TMSs. [There are two mildly hydrophobic potential TMSs preceding each of the two strongly hydrophobic TMSs (residue #s 290 - 400 and 470 - 530]. LetM1 exports Ca2+ and K+ and imports H+ (Wunderlich 2022).
Example: LetM1-like protein of Plasmodium falciparum
Substrates: calcium(2+), potassium(1+), hydron
Protein: PF3D7_0417300 (Q8I1R5) - LETM1-like protein, putative - Plasmodium falciparum (isolate 3D7) - 2 TMS - Membrane / Single-pass membrane protein